Pathway figure: Targeting the EGFR signaling pathway in cancer therapy
Paper: Targeting the EGFR signaling pathway in cancer therapy. Parthasarathy Seshacharyulu, et al. Expert Opin Ther Targets. ;16(1):15-31. PMC3291787, F2
Text mining of the figure suggests these Mus musculus genes: Impa1, Imp1, Egfr, Mmp16

Caption: Upon signal activation, EGFR accumulates in the nucleus facilitated by binding with transcription factors E2F1 and STAT3 through importins, leading to up-regulation of B-Myb, iNOS and Cyclin D1. HER2 interacts with importin 2 and is internalized, leading to the expression of Cox-2, PRPK, MMP-16 and PDX-10. HER4 interacts with STAT5a and the C-terminal fragment alone accumulates in the nucleus after undergoing gama secreatase mediated cleavage.
